Neomycin, kanamycin and gentamicin biosynthesis - general in Dolosigranulum pigrum
Subsystem of iDPM21RW: Model of Dolosigranulum pigrum 83VPs KB5 (BioModels MODEL2012220003), a genome-scale metabolic model of Dolosigranulum pigrum. It holds 1 reaction and 3 genes.

- ATP + D-Glucose => ADP + D-Glucose 6-phosphate + H+ in the cytosol. Hexokinase (D-glucose:ATP) (EC 2.7.1.1, 2.7.1.2), encoded by WP_111949162.1 or WP_112767945.1 or WP_143333737.1.